# Late cornified envelope protein 2A (gene LCE2A, UniProt Q5TA79, HMDBP07771, locus 1q21.3); also called Late envelope protein 9

Organism: Homo sapiens
General function: Involved in keratinization
Specific function: Precursors of the cornified envelope of the stratum corneum

## Associated metabolites
Calcium

## References
PMID 15489334, PMID 16710414, PMID 15854049